Relations of Homo sapiens decanoyl-[acyl-carrier protein] in Recon X, through Pathway Commons
Pathway Commons derived these pairs by rule from the database's reactions. Any PMIDs belong to those reactions, and may not test the pair.

decanoyl-[acyl-carrier protein] is produced from 3-Oxododecanoyl-[acp] [PMID 4452359, 6137188, 7567999, 7834997, 8962082, 11750882]; holo-[acyl-carrier protein] [PMID 4452359, 6137188, 7567999, 7834997, 8962082, 11750882]; trans-Dec-2-enoyl-[acp] [PMID 7567999].
decanoyl-[acyl-carrier protein] is used to produce 3-Oxododecanoyl-[acp] [PMID 4452359, 6137188, 7567999, 7834997, 8962082, 11750882]; holo-[acyl-carrier protein] [PMID 4452359, 6137188, 7567999, 7834997, 8962082, 11750882]; trans-Dec-2-enoyl-[acp] [PMID 7567999].
decanoyl-[acyl-carrier protein] reacts with carboxyacetyl-[acyl-carrier protein] [PMID 4452359, 6137188, 7567999, 7834997, 8962082, 11750882].